Organism: Caenorhabditis elegans

Components:
saps-1 (Serine/threonine-protein phosphatase 6 regulatory subunit, UniProt B2D6K9)
pph-6 (Serine/threonine-protein phosphatase 6 catalytic subunit, UniProt Q09496)

EC: 3.1.3.16
Evidence: biological system reconstruction evidence based on inference from background scientific knowledge used in manual assertion (ECO:0005547)
References: PMID 20040490

Complex: pph-6-saps-1 phosphatase complex
Complex Portal accession: CPX-4025
Also called: PPH-6–SAPS-1 complex; PPH-6/SAPS-1

A protein phosphatase complex that dephosphorylates targets to modulate processes such as cytokinesis during cell division. Specifically, the complex is required for the organisation of cortical non-muscle myosin II (nmy-2) (G5EBY3) and spindle positioning in one-cell stage embryos. Plays a role in nmy-1 distribution during anaphase and cytokinesis. Required for proper pulling forces that drive mitotic spindle movement during anaphase, by promoting the cortical localization of components of the gpr-1-gpr-2-lin-5 complex (CPX-4027).

Properties: Localises to the cell cortex.

Gene Ontology: phosphatase complex (GO:1903293); spindle localization (GO:0051653); protein serine/threonine phosphatase activity (GO:0004722); actomyosin contractile ring contraction (GO:0000916); cytoplasm (GO:0005737); positive regulation of mitotic cell cycle (GO:0045931)